MNXR188539: Nucleoside-triphosphatase (CTP)

Reaction: CDP (MNXM1102191) + H(+) (MNXM1) + phosphate (MNXM9) = CTP (MNXM1103718) + H2O (WATER)
Mass and charge balanced.
Compounds:
- CDP (MNXM1102191; chebi:58069), C9H12N3O11P2, charge -3, SMILES NC1=NC(=O)N([C@@H]2O[C@H](COP(=O)([O-])OP(=O)([O-])[O-])[C@@H](O)[C@H]2O)C=C1
- H(+) (MNXM1; mnx:PROTON), H, charge 1, SMILES [H+]
- phosphate (MNXM9; chebi:43474), HO4P, charge -2, SMILES [H]OP(=O)([O-])[O-]
- CTP (MNXM1103718; chebi:37563), C9H12N3O14P3, charge -4, SMILES NC1=NC(=O)N([C@@H]2O[C@H](COP(=O)([O-])OP(=O)([O-])OP(=O)([O-])[O-])[C@@H](O)[C@H]2O)C=C1
- H2O (WATER; mnx:WATER), H2O, charge 0, SMILES [H]O[H]
EC numbers: 3.6.1.15 (nucleoside-triphosphate phosphatase); 3.6.1.5 (apyrase)

The same reaction in each source database:
- BiGG NTP5 (Nucleoside-triphosphatase (CTP)): CDP C9H12N3O11P2 + H+ + Phosphate = CTP C9H12N3O14P3 + H2O H2O
- BiGG r0149 (CTP diphosphohydrolase Pyrimidine metabolism): H+ + Phosphate + CDP C9H12N3O11P2 = H2O H2O + CTP C9H12N3O14P3
- KEGG R00569 (CTP phosphohydrolase): CTP + H2O <=> CDP + Orthophosphate
- MetaCyc RXN-12195 (unspecific diphosphate phosphohydrolase): H2O + CTP => H+ + phosphate + CDP
- Rhea 29387: CTP + H2O = CDP + phosphate + H(+)
- ModelSEED rxn00408 (CTP phosphohydrolase; CTP diphosphohydrolase; R00569; nucleoside-triphosphatase (CTP); unspecific diphosphate phosphohydrolase): H2O + CTP = Phosphate + H+ + CDP
- ModelSEED rxn22518 (unspecific diphosphate phosphohydrolase; CTP diphosphohydrolase; CTP phosphohydrolase; RXN-12195.d; nucleoside-triphosphatase (CTP)): H2O + CTP = Phosphate + H+ + CDP
- ModelSEED rxn38192 (NUCLEOSIDE-TRIPHOSPHATASE-RXN.e.maizeexp.CDP_CTP; CTP diphosphohydrolase; CTP phosphohydrolase; nucleoside-triphosphatase (CTP); unspecific diphosphate phosphohydrolase): H2O + CTP = Phosphate + H+ + CDP
- ModelSEED rxn38200 (NUCLEOSIDE-TRIPHOSPHATASE-RXN.m.maizeexp.CDP_CTP; CTP diphosphohydrolase; CTP phosphohydrolase; nucleoside-triphosphatase (CTP); unspecific diphosphate phosphohydrolase): H2O + CTP = Phosphate + H+ + CDP
- ModelSEED rxn38208 (NUCLEOSIDE-TRIPHOSPHATASE-RXN.n.maizeexp.CDP_CTP; CTP diphosphohydrolase; CTP phosphohydrolase; nucleoside-triphosphatase (CTP); unspecific diphosphate phosphohydrolase): H2O + CTP = Phosphate + H+ + CDP
- ModelSEED rxn38216 (NUCLEOSIDE-TRIPHOSPHATASE-RXN.r.maizeexp.CDP_CTP; CTP diphosphohydrolase; CTP phosphohydrolase; nucleoside-triphosphatase (CTP); unspecific diphosphate phosphohydrolase): H2O + CTP = Phosphate + H+ + CDP
- ModelSEED rxn38224 (NUCLEOSIDE-TRIPHOSPHATASE-RXN.w.maizeexp.CDP_CTP; CTP diphosphohydrolase; CTP phosphohydrolase; nucleoside-triphosphatase (CTP); unspecific diphosphate phosphohydrolase): H2O + CTP = Phosphate + H+ + CDP
- ModelSEED rxn38234 (NUCLEOSIDE-TRIPHOSPHATASE-RXN.x.maizeexp.CDP_CTP; CTP diphosphohydrolase; CTP phosphohydrolase; nucleoside-triphosphatase (CTP); unspecific diphosphate phosphohydrolase): H2O + CTP = Phosphate + H+ + CDP
- VMH r0149: Water + CTP => h + hydrogenphosphate + CDP
